MNXR178841: TRANS-RXNAVI-26524.ce.brachyexp.CPD-10299_CPD-10299

Reaction: PMF (MNXM01) [side 1] + beta-D-Galp-(1->6)-D-Galp (MNXM43945) [side 1] = PMF (MNXM01) [side 2] + beta-D-Galp-(1->6)-D-Galp (MNXM43945) [side 2]
Mass and charge balanced. Transport between compartments.
Compounds:
- PMF (MNXM01; mnx:PMF), H, charge 1, SMILES [H+]
- beta-D-Galp-(1->6)-D-Galp (MNXM43945; chebi:62103), C12H22O11, charge 0, SMILES OC[C@H]1O[C@@H](OC[C@H]2OC(O)[C@H](O)[C@@H](O)[C@H]2O)[C@H](O)[C@@H](O)[C@H]1O

The same reaction in each source database:
- ModelSEED rxn29554 (TRANS-RXNAVI-26524.ce.brachyexp.CPD-10299_CPD-10299): H+ [outside] + (1,6)-beta-galactobiose [outside] = H+ [inside] + (1,6)-beta-galactobiose [inside]
